MNXR111631: R08050

Reaction: 5-hydroxyectoine (MNXM10316) + CO2 (MNXM13) + succinate (MNXM25) = L-ectoine (MNXM1101175) + 2-oxoglutarate (MNXM1368744) + O2 (MNXM735438)
Mass and charge balanced.
EC numbers: 1.14.11.-; 1.14.11.55 (ectoine hydroxylase)

The same reaction in each source database:
- KEGG R08050: Ectoine + 2-Oxoglutarate + Oxygen <=> 5-Hydroxyectoine + Succinate + CO2
- MetaCyc RXN-18394: ectoine + 2-oxoglutarate + dioxygen => 5-hydroxyectoine + succinate + CO2
- Rhea 45740: L-ectoine + 2-oxoglutarate + O2 = 5-hydroxyectoine + succinate + CO2
- ModelSEED rxn07840 (R08050): O2 + 2-Oxoglutarate + Ectoine = CO2 + Succinate + 5-Hydroxyectoine
